Pathway: L-lysine biosynthesis via DAP pathway
Organism: Brucella suis biovar 1 (strain 1330)

Class: Amino-acid biosynthesis

Sub-pathway: (S)-tetrahydrodipicolinate from L-aspartate
Step 3 of 4: 4-hydroxy-tetrahydrodipicolinate synthase, gene dapA (BR0646), UniProt Q8G1R0, EC 4.3.3.7
  L-aspartate 4-semialdehyde + pyruvate = (2S,4S)-4-hydroxy-2,3,4,5-tetrahydrodipicolinate + H2O + H(+) [RHEA:34171]
  Location: Cytoplasm
  Evidence for the pathway: by sequence model
Step 4 of 4: 4-hydroxy-tetrahydrodipicolinate reductase, gene dapB (BRA1051), UniProt Q8FV07, EC 1.17.1.8
  (S)-2,3,4,5-tetrahydrodipicolinate + NAD(+) + H2O = (2S,4S)-4-hydroxy-2,3,4,5-tetrahydrodipicolinate + NADH + H(+) [RHEA:35323]
  (S)-2,3,4,5-tetrahydrodipicolinate + NADP(+) + H2O = (2S,4S)-4-hydroxy-2,3,4,5-tetrahydrodipicolinate + NADPH + H(+) [RHEA:35331]
  Location: Cytoplasm
  Function: Catalyzes the conversion of 4-hydroxy-tetrahydrodipicolinate (HTPA) to tetrahydrodipicolinate.
  Evidence for the pathway: by sequence model

Sub-pathway: LL-2,6-diaminopimelate from (S)-tetrahydrodipicolinate (succinylase route)
Step 1 of 3: 2,3,4,5-tetrahydropyridine-2,6-dicarboxylate N-succinyltransferase, gene dapD (BRA1028), UniProt Q8FV25, EC 2.3.1.117
  (S)-2,3,4,5-tetrahydrodipicolinate + succinyl-CoA + H2O = (S)-2-succinylamino-6-oxoheptanedioate + CoA [RHEA:17325]
  Location: Cytoplasm
  Evidence for the pathway: by sequence model
Step 3 of 3: Succinyl-diaminopimelate desuccinylase, gene dapE (BRA1031), UniProt Q8FV22, EC 3.5.1.18
  N-succinyl-(2S,6S)-2,6-diaminopimelate + H2O = (2S,6S)-2,6-diaminopimelate + succinate [RHEA:22608]
  Cofactors: Zn(2+), Co(2+)
  Evidence for the pathway: by sequence model

Sub-pathway: DL-2,6-diaminopimelate from LL-2,6-diaminopimelate
Step 1 of 1: Diaminopimelate epimerase, gene dapF (BR1932), UniProt Q8FYF0, EC 5.1.1.7
  (2S,6S)-2,6-diaminopimelate = meso-2,6-diaminopimelate [RHEA:15393]
  Location: Cytoplasm
  Function: Catalyzes the stereoinversion of LL-2,6-diaminopimelate (L,L-DAP) to meso-diaminopimelate (meso-DAP), a precursor of L-lysine and an essential component of the bacterial peptidoglycan.
  Evidence for the pathway: by sequence model
